Organism: Pseudomonas aeruginosa PAO1
Location: Cytoplasmic Membrane
General function: bacterial-type flagellum organization
Specific function: GTP binding

## Gene Ontology
Component: bacterial-type flagellum
Function: GTP binding
Process: bacterial-type flagellum organization

Protein: flagellar biosynthesis protein FlhF (flhF, PA1453)